Text mining of the figure suggests these Homo sapiens genes: NLRP3, NLRP6, AIM2, NLRC4, MUC2, STAT3, CD4

Caption: Inflammasome sensors have diverse roles in tumorigenesis. The NLRP1b, NLRP3 and NLRP6 inflammasomes facilitate the production of IL-18, which helps protect against colorectal cancer associated with colitis. IL-18 also triggers the anticancer activity of natural killer cells against metastatic colonic tumor cells, reduces the levels of IL-22BP and may prevent the establishment of colitis-inducing microbiota, potentially through its impact on MUC2 secretion by goblet cells. The NLRP3 inflammasome, along with the IL-1β/IL-1 receptor signaling pathway, drives a T-cell response against transplantable tumor cells. In mice, NAIP1-6 proteins regulate STAT3 phosphorylation and the transcription of genes involved in anti-apoptotic and cell proliferation mechanisms. NLRC4 inhibits melanoma growth by enhancing macrophage inflammation and increasing IFNγ production in T cells. AIM2 suppresses AKT and cMyc phosphorylation, limiting stem cell proliferation and preventing colonization by colitis-promoting microbiota (83). AIM2, absent in melanoma 2; IL-22BP, IL-22 binding protein; MUC2, mucin 2; NLRC4, Nod-like receptor C4; NOD, nucleotide-binding oligomerization domain; NLRP, NLR family pyrin domain containing
Paper: NLRC4, inflammation and colorectal cancer (Review). Guojun Tong, et al. Int J Oncol. 2024 Oct;65(4). PMC11387119, F3
Pathway figure: Inflammasome sensors have diverse roles in tumorigenesis
